Hacd3 (MGI:MGI:1889341)
Organism: Mus musculus
Type: Gene Ontology causal activity model

Annotated activities:
- Hacd3 acts causally upstream of or within JNK cascade [PMID 10747961]
- Hacd3 acts in negative regulation of intracellular signal transduction [PMID 10747961]
- Hacd3 acts causally upstream of or within Rho protein signal transduction [PMID 10747961]
- Hacd3 has protein binding [PMID 10747961]